Pathway: glycolysis
Organism: Klebsiella variicola (strain 342) (Klebsiella pneumoniae)

Class: Carbohydrate degradation

Sub-pathway: D-glyceraldehyde 3-phosphate and glycerone phosphate from D-glucose
Step 2 of 4: Glucose-6-phosphate isomerase, gene pgi (KPK_5259), UniProt B5XY03, EC 5.3.1.9
  alpha-D-glucose 6-phosphate = beta-D-fructose 6-phosphate [RHEA:11816]
  Location: Cytoplasm
  Evidence for the pathway: by sequence model
Step 3 of 4: ATP-dependent 6-phosphofructokinase, gene pfkA (KPK_5456), UniProt B5XZ40, EC 2.7.1.11
  beta-D-fructose 6-phosphate + ATP = beta-D-fructose 1,6-bisphosphate + ADP + H(+) [RHEA:16109]
  Cofactors: Mg(2+)
  Regulation: Allosterically activated by ADP and other diphosphonucleosides, and allosterically inhibited by phosphoenolpyruvate.
  Location: Cytoplasm
  Evidence for the pathway: by sequence model

Sub-pathway: pyruvate from D-glyceraldehyde 3-phosphate
Step 2 of 5: Phosphoglycerate kinase, gene pgk (KPK_0744), UniProt B5XUB8, EC 2.7.2.3
  (2R)-3-phosphoglycerate + ATP = (2R)-3-phospho-glyceroyl phosphate + ADP [RHEA:14801]
  Location: Cytoplasm
  Evidence for the pathway: by sequence model
Step 3 of 5: 2,3-bisphosphoglycerate-dependent phosphoglycerate mutase, gene gpmA (KPK_3810), UniProt B5XZB2, EC 5.4.2.11
  (2R)-2-phosphoglycerate = (2R)-3-phosphoglycerate [RHEA:15901]
  Function: Catalyzes the interconversion of 2-phosphoglycerate and 3-phosphoglycerate.
  Evidence for the pathway: by sequence model
Step 3 of 5: Probable phosphoglycerate mutase GpmB, gene gpmB (KPK_4763), UniProt B5Y264, EC 5.4.2.-
  (2R)-2-phosphoglycerate = (2R)-3-phosphoglycerate [RHEA:15901]
  Evidence for the pathway: by sequence model
Step 4 of 5: Enolase, gene eno (KPK_0999), UniProt B5XV19, EC 4.2.1.11
  (2R)-2-phosphoglycerate = phosphoenolpyruvate + H2O [RHEA:10164]
  Cofactors: Mg(2+)
  Location: Cytoplasm. Secreted. Cell surface
  Evidence for the pathway: by sequence model
